TENT4B: pathway-derived functional interactions
Reactome functional interaction network. Organism: Homo sapiens.

TENT4B is functionally linked, without direction, to [same complex] C1D, DIS3, EXOSC1, EXOSC10, EXOSC2, EXOSC3, EXOSC4, EXOSC5, EXOSC6, EXOSC7, EXOSC8, EXOSC9, MPHOSPH6, MTREX, ZCCHC7.